hypusine biosynthesis

7 reactions in ModelSEED biochemistry, ordered through shared intermediates.

1. spermidine:NAD+ oxidoreductase (rxn07308): NAD + Spermidine <=> NADH + H+ + Dehydrospermidine. EC 2.5.1.46
2. RXN-13415.c (rxn23657): Dehydrospermidine + Protein-L-lysine <=> 1,3-Propanediamine + N-4-aminobutylidene-enzyme-lysine
3. RXN-13416.c (rxn23658): EIF5A-LYSINE + N-4-aminobutylidene-enzyme-lysine <=> N-4-aminobutylidene-eIF5A-lysine + Protein-L-lysine
4. RXN-13417.c (rxn23659): NADH + H+ + N-4-aminobutylidene-eIF5A-lysine <=> NAD + CPD-9973
5. deoxyhypusine hydroxylase (rxn19456): O2 + CPD-9973 + Donor-H2 <=> H2O + Acceptor + EIF5A-HYPUSINE. EC 1.14.99.29
6. unnamed reaction (rxn41461): EIF5A-LYSINE + N-4-aminobutylidene-enzyme-lysine <=> BCCP-monomers + N-4-aminobutylidene-eIF5A-lysine
7. unnamed reaction (rxn42141): Dehydrospermidine + BCCP-monomers <=> 1,3-Propanediamine + N-4-aminobutylidene-enzyme-lysine

Classes: Modification of Amino Acid Within Proteins; Amino Acid Biosynthesis